C-3 sterol dehydrogenase (ERG26, UniProt P53199)

Organism: Saccharomyces cerevisiae S288C
EC: 1.1.1.170

Reactions catalysed
 4β-methyl-4α-carboxy-cholesta-8,24-dien-3β-ol + NADP => 3-Keto-4-methylzymosterol + Carbon dioxide + NADPH
 4α-carboxy-5α-cholesta-8,24-dien-3β-ol + NADP => 5α-cholesta-8,24-dien-3-one + Carbon dioxide + NADPH